PCS60 (SGD:S000000426)
Organism: Saccharomyces cerevisiae S288C
Type: Gene Ontology causal activity model

Annotated activities:
- PCS60 has mRNA binding [direct assay: PMID 20844764]
- PCS60 acts in oxalate catabolic process [mutant phenotype: PMID 24291261]
- PCS60 has oxalate-CoA ligase activity [mutant phenotype: PMID 24291261]
Other statements:
- PCS60 (located in cytoplasm) [high throughput direct assay: PMID 11914276]
- PCS60 (located in peroxisomal matrix) [direct assay: PMID 8841414]
- PCS60 (located in peroxisomal membrane) [direct assay: PMID 8841414]